Possible Homo sapiens genes, matched automatically to the figure's text: EGFR, CDH1, ZEB1, CD44, CD24, ZEB2
Possible Mus musculus genes, matched automatically to the figure's text: Egfr, ras, Cdh1, Zeb1, Cd44, Zeb2

Caption: Mechanisms of elemene reversing multidrug resistance in tumor cells. Elemene reverses drug resistance by inducing autophagy and apoptosis, inhibiting stemness, inhibiting EMT, inhibiting tumor metastasis, and promoting endocrine therapy. Elemene induces autophagy by promoting Beclin-1. Elemene reverses drug resistance by inhibiting the PI3K–AKT signaling pathway and increasing PTEN gene expression. Elemene inhibits stemness by decreasing the CD44+CD24−/low cell ratio and inhibits EMT by upregulating the expression of epithelial markers and downregulating the expression of mesenchymal markers. Elemene promotes endocrine therapy by increasing the expression of ERα, increasing the expression of mRNA, and re-expressing ERα through the MAPK pathway. The symble ↑ indicates upregulated expression. The symble ↓ indicates downregulated expression.
Paper: Recent Advances in Understanding the Mechanisms of Elemene in Reversing Drug Resistance in Tumor Cells: A Review. Tiantian Tan, et al. Molecules. 2021 Oct;26(19):5792. PMC8510449, F5
Pathway figure: Recent Advances in Understanding the Mechanisms of Elemene in Reversing Drug Resistance in Tumor Cells: A Review
